RPL26L1-AS1 (Homo sapiens): relations recorded in Comparative Toxicogenomics Database

RPL26L1-AS1 is affected by permethrin [PMID 37047231].